Schematic depicting the complex III assembly pathway showing known mitochondrial disease genes in red, mtDNA-encoded subunits underlined and assembly factors in italics
Blackout in the powerhouse: clinical phenotypes associated with defects in the assembly of OXPHOS complexes and the mitoribosome. Daniella H. Hock, et al. Biochem J. 2020 Nov 13;477(21):4085-4132. PMC7657662, F4

CYB is joined by UQCRB and UQCRQ. The subcomplex joins with a tetramer of UQCRC1 and UQCRC2, CYC1, UQCRH and UQCR10, resulting in the first dimeric intermediate, pre-CIII2. UQCRFS1 receives the iron–sulfur cluster from the assembly factor LYRM7 and is assembled into the pre-CIII2 structure with the aid of the translocase BCS1L. The incorporation of UQCR11 subunit occurs at later stages of complex III assembly. The assembly factor TTC19 clears proteolytic fragments arising from UQCRFS1 maturation. IMS, intermembrane space; IMM, inner mitochondrial membrane; Matrix, mitochondrial matrix.

Automatic matches of the figure's words to Homo sapiens gene names (unchecked): UQCRC2, UQCRC1, FES, LYRM7, UQCRFS1, C2, BCS1L, UQCRB, UQCRH, UQCR10, UQCR11, TTC19, UQCRQ, UQCC1, UQCC2, UQCC3, CYC1
